7-cyano-7-deazaguanine biosynthesis in Haemophilus influenzae (strain ATCC 51907 / DSM 11121 / KW20 / Rd)

Class: Purine metabolism

Member: 7-cyano-7-deazaguanine synthase, gene queC (HI_1191), UniProt P44124, EC 6.3.4.20
  7-carboxy-7-carbaguanine + NH4(+) + 2 ATP => 7-cyano-7-carbaguanine + 2 AMP + 2 diphosphate + 2 H(+) [RHEA:27982]
  7-carboxy-7-carbaguanine + ATP + H(+) => 7-carboxyadenylyl-7-carbaguanine + diphosphate [RHEA:85175]
  7-carboxyadenylyl-7-carbaguanine + NH4(+) => 7-amido-7-carbaguanine + AMP + 2 H(+) [RHEA:85179]
  7-amido-7-carbaguanine + ATP => 7-iminomethyladenylyl-7-carbaguanine + diphosphate [RHEA:85183]
  7-iminomethyladenylyl-7-carbaguanine => 7-cyano-7-carbaguanine + AMP + H(+) [RHEA:85187]
  Cofactors: Zn(2+)
  Evidence for the pathway: by sequence model
Member: 6-carboxy-5,6,7,8-tetrahydropterin synthase, gene queD (HI_1190), UniProt P44123, EC 4.1.2.50
  7,8-dihydroneopterin 3'-triphosphate + H2O => 6-carboxy-5,6,7,8-tetrahydropterin + triphosphate + acetaldehyde + 2 H(+) [RHEA:27966]
  Cofactors: Zn(2+)
  Function: Catalyzes the conversion of 7,8-dihydroneopterin triphosphate (H2NTP) to 6-carboxy-5,6,7,8-tetrahydropterin (CPH4) and acetaldehyde. This reaction is the second step in the biosynthesis of 7-cyano-7-deazaguanine (preQ(0)), an intermediate in the biosynthesis of the 7-deazapurine nucleoside queuosine.
  Evidence for the pathway: by similarity
Member: 7-carboxy-7-deazaguanine synthase, gene queE (HI_1189), UniProt P45097, EC 4.3.99.3
  6-carboxy-5,6,7,8-tetrahydropterin + H(+) = 7-carboxy-7-carbaguanine + NH4(+) [RHEA:27974]
  Cofactors: [4Fe-4S] cluster, S-adenosyl-L-methionine, Mg(2+)
  Evidence for the pathway: by sequence model
